dimethylamine dehydrogenase
EC 1.5.8.1
Class: Oxidoreductases > Acting on the CH-NH group of donors > With a flavin or flavoprotein as acceptor
Systematic name: dimethylamine:electron-transfer flavoprotein oxidoreductase

Reaction
  dimethylamine + H2O + electron-transfer flavoprotein = methylamine + formaldehyde + reduced electron-transfer flavoprotein

Reactions in KEGG
  Dimethylamine + H2O + Electron-transferring flavoprotein <=> Methylamine + Formaldehyde + Reduced electron-transferring flavoprotein (R01588)

Substrates
  dimethylamine; H2O; electron-transfer flavoprotein

Products
  methylamine; formaldehyde; reduced electron-transfer flavoprotein

Pathways
  Methane metabolism (map00680)
  Metabolic pathways (map01100)
  Microbial metabolism in diverse environments (map01120)

Comment
  Contains FAD and a [4Fe-4S] cluster.

Orthologs
  dimethylamine/trimethylamine dehydrogenase (dmd-tmd, K00317)

History
  EC 1.5.8.1 created 1999 as EC 1.5.99.10, transferred 2002 to EC 1.5.8.1

References
  Yang CC et al. The primary structure of Hyphomicrobium X dimethylamine dehydrogenase. Relationship to trimethylamine dehydrogenase and implications for substrate recognition. Eur J Biochem 232:264-71 (1995) PMID:7556160
